Organism: Geobacter metallireducens GS-15
Source: RegPrecise 3
Regulator type: RNA regulatory element
Size: 5 genes in 2 operons
Method: comparative genomics reconstruction; positions are relative to the first gene's start codon

Regulated operons:
- thiS-thiG-thiE-COG1242. Element: CAACTCGCTAGGGGA... at -99 (score 72.3). Genes: thiS (Gmet_2933): Thiamine biosynthesis protein ThiS; thiG (Gmet_2934): Thiazole synthase; thiE (Gmet_2935): Thiamine monophosphate synthase; COG1242 (Gmet_2936): Predicted Fe-S oxidoreductase.
- thiED. Element: CAGCCTGCTGGGGGA... at -164 (score 74.2). Genes: thiED (Gmet_2909): Thiamin-phosphate pyrophosphorylase (EC 2.5.1.3) / Phosphomethylpyrimidine kinase (EC 2.7.4.7).

Regulon: TPP regulon
Biological process: Thiamine biosynthesis
Effector: Thiamine pyrophosphate
Regulator family: RF00059
Regulog: TPP - Desulfuromonadales
